Organism: Arabidopsis thaliana

Ligands in cell-cell communication lists:
- CLE26 (CLAVATA3/ESR (CLE)-related protein 26): listed by PlantPhoneDB; from STRING
- CLE45 (CLAVATA3/ESR (CLE)-related protein 45): listed by PlantPhoneDB; from STRING; from literature
- CLV3 (Protein CLAVATA 3): listed by PlantPhoneDB; from STRING

Receptor: BAM3
Protein name: Leucine-rich repeat receptor-like serine/threonine-protein kinase BAM3